Pathway figure: Synthetic pathway for the preparaion of compounds 2–9
Paper: PMC6257194
